BHMT
Type: protein
Organism: Homo sapiens
Identifier: Q93088
Protein name: Betaine--homocysteine S-methyltransferase 1

Curated causal relations that act on it:
NfKb-p65/p50 (complex: NFKB1, RELA) represses the expression of BHMT by transcriptional regulation (indirect).
  Evidence (PMID 16953798; Homo sapiens): SAM and MTA down-regulate BHMT expression in HepG2 cells in part by inducing NF-kappaB, which acts as a repressor for the human BHMT gene. While SAM's mechanism is NF-kappaB-dependent, MTA has both NF-kappaB-dependent and -independent mechanisms.